RHEA:37251: cysteamine S-phosphate + H2O = cysteamine + phosphate

Left side:
- cysteamine S-phosphate [cysteamine S-phosphate(1−)]: CHEBI:74631; formula C2H7NO3PS, charge -1; SMILES [NH3+]CCSP(=O)([O-])[O-]
- H2O [water]: CHEBI:15377; formula H2O, charge 0; SMILES O
Right side:
- cysteamine [cysteaminium]: CHEBI:58029; formula C2H8NS, charge 1; SMILES [NH3+]CCS
- phosphate [hydrogenphosphate]: CHEBI:43474; formula HO4P, charge -2; SMILES O=P([O-])([O-])O
Reaction SMILES (left to right): [NH3+]CCSP(=O)([O-])[O-].[H]O[H]>>[NH3+]CCS.O=P([O-])([O-])O
Status: approved, chemically balanced.

Literature: PMID:7105027
